Pathway figure: Upregulation of Glycolytic Enzymes, Mitochondrial Dysfunction and Increased Cytotoxicity in Glial Cells Treated with Alzheimer’s Disease Plasma
Paper: Upregulation of Glycolytic Enzymes, Mitochondrial Dysfunction and Increased Cytotoxicity in Glial Cells Treated with Alzheimer’s Disease Plasma. Tharusha Jayasena, et al. PLoS One. 2015;10(3):e0116092. PMC4364672, F4

Caption: . Glycolysis Pathway highlighting enzymes which were shown to be upregulated in cells treated with AD plasma.
